# ENO1 (enolase 1)

Organism: Homo sapiens
Source: CollecTRI2
Regulator class: DNA-binding transcription factor
Content: signed links from curated resources and from text mining of abstracts (ExTRI2); counts in brackets are statements of an increase or a decrease

Activated targets (46):
- PIK3R1 (phosphoinositide-3-kinase regulatory subunit 1): ExTRI2 (2 up, 1 down); PMID 25951350, 34349784, 34915631
- CCL20 (C-C motif chemokine ligand 20): ExTRI2 (4 up, 0 down); PMID 20435467
- IGFBP1 (insulin like growth factor binding protein 1): ExTRI2; PMID 32258811
- AKT1 (AKT serine/threonine kinase 1): ExTRI2 (3 up, 0 down); PMID 34335983, 36564470, 34349784
- SOX9 (SRY-box transcription factor 9): ExTRI2; PMID 37201055
- VEGFA (vascular endothelial growth factor A): ExTRI2 (2 up, 0 down); PMID 37201055, 26882120
- F2RL1 (F2R like trypsin receptor 1): ExTRI2; PMID 25944790
- TNF (tumor necrosis factor): ExTRI2; PMID 26770183
- ELMO1 (engulfment and cell motility 1): ExTRI2 (3 up, 0 down); PMID 34919331
- TLE5 (TLE family member 5, transcriptional modulator): ExTRI2 (2 up, 0 down); PMID 37800625
- CDK6 (cyclin dependent kinase 6): ExTRI2; PMID 32256815
- INHBE (inhibin subunit beta E): ExTRI2; PMID 32258811
- MAPK14 (mitogen-activated protein kinase 14): ExTRI2; PMID 32256815
- MMP9 (matrix metallopeptidase 9): ExTRI2; PMID 35925486
- IL6 (interleukin 6): ExTRI2 (4 up, 0 down); PMID 36614179, 26770183
- MMP13 (matrix metallopeptidase 13): ExTRI2; PMID 35925486
- CCNB1 (cyclin B1): ExTRI2 (2 up, 0 down); PMID 25736363, 32521855
- CCNE1 (cyclin E1): ExTRI2; PMID 24650096
- CDC25C (cell division cycle 25C): ExTRI2; PMID 32521855
- CD86 (CD86 molecule): ExTRI2; PMID 37436030
- RB1 (RB transcriptional corepressor 1): ExTRI2; PMID 24650096
- GFAP (glial fibrillary acidic protein): ExTRI2; PMID 32442899
- CCND1 (cyclin D1): ExTRI2, NTNU Curated (2 up, 2 down); PMID 15805119, 37288669, 24650096
- SEMA5A (semaphorin 5A): ExTRI2; PMID 33176280
- IRF5 (interferon regulatory factor 5): ExTRI2; PMID 34337719
- ICAM1 (intercellular adhesion molecule 1): ExTRI2; PMID 25944790
- GPRC5A (G protein-coupled receptor class C group 5 member A): ExTRI2; PMID 37201055
- PDPN (podoplanin): ExTRI2; PMID 26035385
- PLG (plasminogen): ExTRI2 (11 up, 0 down); PMID 7851415, 14555963, 12666133, 14515173, 19182206, 31810478, 23894455, 21072208 and 1 more
- GHR (growth hormone receptor): ExTRI2; PMID 32258811
- LHCGR (luteinizing hormone/choriogonadotropin receptor): ExTRI2; PMID 32258811, 24703612
- MCL1 (MCL1 apoptosis regulator, BCL2 family member): ExTRI2; PMID 37201055
- CDK1 (cyclin dependent kinase 1): ExTRI2; PMID 32521855
- FSHR (follicle stimulating hormone receptor): ExTRI2 (2 up, 0 down); PMID 24703612, 32258811
- HK2 (hexokinase 2): ExTRI2; PMID 29180328
- LDHA (lactate dehydrogenase A): ExTRI2 (2 up, 0 down); PMID 29180328, 37497003
- IL1B (interleukin 1 beta): ExTRI2; PMID 26770183
- RAB1A (RAB1A, member RAS oncogene family): ExTRI2; PMID 32063722
- HIF1A (hypoxia inducible factor 1 subunit alpha): ExTRI2; PMID 37800625
- GPX2 (glutathione peroxidase 2): ExTRI2; PMID 37810778
- BAX (BCL2 associated X, apoptosis regulator): ExTRI2; PMID 31474552
- ESR1 (estrogen receptor 1): ExTRI2; PMID 32258811
- SNAI1 (snail family transcriptional repressor 1): ExTRI2; PMID 24650096
- HSD3B2 (hydroxy-delta-5-steroid dehydrogenase, 3 beta- and steroid delta-isomerase 2): ExTRI2, TRRUST; PMID 15642786
- ESR2 (estrogen receptor 2): ExTRI2; PMID 32258811
- PCNA (proliferating cell nuclear antigen): ExTRI2; PMID 34915631

Repressed targets (19):
- ACO1 (aconitase 1): ExTRI2 (0 up, 4 down); PMID 35121990, 37492576
- BCL2 (BCL2 apoptosis regulator): ExTRI2 (1 up, 1 down); PMID 25736363, 31474552
- CASP3 (caspase 3): ExTRI2; PMID 25736363
- CD274 (CD274 molecule): ExTRI2; PMID 34099892
- CDH1 (cadherin 1): ExTRI2 (1 up, 2 down); PMID 29430682, 24650096, 23676977
- CDH2 (cadherin 2): ExTRI2 (0 up, 2 down); PMID 24650096, 23676977
- CLDN4 (claudin 4): ExTRI2; PMID 29430682
- CTNNB1 (catenin beta 1): ExTRI2 (2 up, 2 down); PMID 35796020, 31431517, 34714322, 33600570, 24650096, 35925486
- ERBB2 (erb-b2 receptor tyrosine kinase 2): ExTRI2 (0 up, 2 down); PMID 23421821
- GATA4 (GATA binding protein 4): ExTRI2; PMID 28910549
- IFNG (interferon gamma): ExTRI2; PMID 27467915
- IL17A (interleukin 17A): ExTRI2; PMID 27467915
- MARVELD2 (MARVEL domain containing 2): ExTRI2; PMID 29430682
- MYC (MYC proto-oncogene, bHLH transcription factor): ExTRI2, TRRUST, GOA, SIGNOR, NTNU Curated (5 up, 27 down); PMID 10681589, 9119380, 10528225, 10802057, 18490439, 20412594, 7880838, 2005901 and 14 more
- OCLN (occludin): ExTRI2; PMID 29430682
- PTGS2 (prostaglandin-endoperoxide synthase 2): ExTRI2, TRRUST, NTNU Curated (0 up, 6 down); PMID 19846662, 23421821, 37288669
- SLC25A37 (solute carrier family 25 member 37): ExTRI2; PMID 35121990
- SNAI2 (snail family transcriptional repressor 2): ExTRI2; PMID 24650096
- VIM (vimentin): ExTRI2 (1 up, 1 down); PMID 24650096, 23676977

Targets with no sign in the literature, given a positive sign by the database's default rules (15):
- CBR1 (carbonyl reductase 1): ExTRI2; PMID 37500770
- UAP1 (UDP-N-acetylglucosamine pyrophosphorylase 1): ExTRI2; PMID 36845730
- CLEC3B (C-type lectin domain family 3 member B): ExTRI2; PMID 1511740, 9154122
- CST1 (cystatin SN): ExTRI2; PMID 33968941
- C7 (complement C7): ExTRI2; PMID 7814888
- MYCN (MYCN proto-oncogene, bHLH transcription factor): TRRUST; PMID 15382088
- PLCB1 (phospholipase C beta 1): ExTRI2; PMID 37500770
- MAP2K5 (mitogen-activated protein kinase kinase 5): ExTRI2; PMID 15805119
- GAPDH (glyceraldehyde-3-phosphate dehydrogenase): ExTRI2; PMID 20727989
- ITGAV (integrin subunit alpha V): ExTRI2; PMID 28086938
- GPM6A (glycoprotein M6A): ExTRI2; PMID 35251177
- MEF2C (myocyte enhancer factor 2C): ExTRI2; PMID 15805119
- NFKB1 (nuclear factor kappa B subunit 1): ExTRI2; PMID 35945200
- ALDOC (aldolase, fructose-bisphosphate C): ExTRI2; PMID 36845730
- G6PD (glucose-6-phosphate dehydrogenase): ExTRI2; PMID 36845730
